Organism: Arabidopsis thaliana
Source: PlantGSEA

Genes (11):
AT4G39675, AT5G15950, LBD37, PRN, UGT72E2, CP1, AT5G51390, AT5G35320, BBX31, AT5G19875, AT5G59080

Induced-group in No or unrelated to the changes of sugars >2-fold changes within 30 min after adding 15 mM Suc to C-starved seedlings was extracted from Osuna et al. (2007). (Table II PubmedID:18305208)

Gene list: USADEL_NO-CHANGES-SUGAR_SUC_UP
The balance between the supply and utilization of carbon (C) changes continually. It has been proposed that plants respond in an acclimatory manner, modifying C utilization to minimize harmful periods of C depletion. This hypothesis predicts that signaling events are initiated by small changes in C status. We analyzed the global transcriptional response to a gradual depletion of C during the night and an extension of the night, where C becomes severely limiting from 4 h onward. The response was interpreted using published Datasets for sugar, light, and circadian responses. Hundreds of C-responsive genes respond during the night and others very early in the extended night. Pathway analysis reveals that biosynthesis and cellular growth genes are repressed during the night and genes involved in catabolism are induced during the first hours of the extended night. The C response is amplified by an antagonistic interaction with the clock. Light signaling is attenuated during the 24-h light/dark cycle. A model was developed that uses the response of 22K genes during a circadian cycle and their responses to C and light to predict global transcriptional responses during diurnal cycles of wild-type and starchless pgm mutant plants and an extended night in wild-type plants. By identifying sets of genes that respond at different speeds and times during C depletion, our extended Dataset and model aid the analysis of candiDates for C signaling. This is illustrated for AKIN10 and four bZIP transcription factors, and sets of genes involved in trehalose signaling, protein turnover, and starch breakdown
Authors: Liming Lai and Xijin Ge
Collection: Literature
